Left side:
- glutarate [glutarate(2−)] (outside): CHEBI:30921; formula C5H6O4, charge -2; SMILES O=C([O-])CCCC(=O)[O-]
- 3 x Na(+) [sodium(1+)] (outside): CHEBI:29101; formula Na, charge 1; SMILES [Na+]
Right side:
- glutarate [glutarate(2−)] (inside): CHEBI:30921; formula C5H6O4, charge -2; SMILES O=C([O-])CCCC(=O)[O-]
- 3 x Na(+) [sodium(1+)] (inside): CHEBI:29101; formula Na, charge 1; SMILES [Na+]
Reaction SMILES (left to right): O=C([O-])CCCC(=O)[O-].[Na+].[Na+].[Na+]>>O=C([O-])CCCC(=O)[O-].[Na+].[Na+].[Na+]
Status: approved, transport across a membrane, chemically balanced.

Enzymes curated in Swiss-Prot (3 proteins, 3 organisms):
- Homo sapiens (Human): SLC13A3, Na(+)/dicarboxylate cotransporter 3 (Q8WWT9; experimental; PMID:15561973, PMID:17356845)
- Mus musculus (Mouse): Slc13a3, Na(+)/dicarboxylate cotransporter 3 (Q91Y63; by similarity)
- Rattus norvegicus (Rat): Slc13a3, Na(+)/dicarboxylate cotransporter 3 (Q9Z0Z5; by similarity)

Literature: PMID:17356845, PMID:18365245, PMID:15561973

These participants make up RHEA:71955: glutarate(out) + 3 Na(+)(out) = glutarate(in) + 3 Na(+)(in)
